schaber1 (SBML model, repository ICB-DCM/solverstudy)

Organism: Saccharomyces cerevisiae S288C

Compartments: compartment (size 1) GO:0005623

Species
- FREP: initial 0; GO:0045311
- Fus3: initial 217; UniProt P16892 FUS3
- Fus3PP: initial 0; GO:0004707; UniProt P16892 FUS3
- Gbg: initial 53; UniProt P53130 GPG1; UniProt A6ZP55
- Kss1: initial 54.4; UniProt P14681 KSS1
- Kss1PP: initial 0; UniProt P14681 KSS1
- PREP: initial 0; GO:0019236
- Ste11: initial 13.3; GO:0004709; UniProt P23561 STE11
- Ste11P: initial 0; UniProt P23561 STE11
- Ste11Ubi: initial 0; UniProt P61864 RPL40A; UniProt P23561 STE11
- Ste12: initial 0.07; UniProt P13574 STE12
- Ste12Kss1: initial 35.9; UniProt P13574 STE12; UniProt P14681 KSS1
- Ste12P: initial 0; UniProt P13574 STE12
- Ste12TeSte5: initial 0.25; UniProt P13574 STE12; UniProt P32917 STE5
- Ste12TeSte5Kss1: initial 13.7; UniProt P13574 STE12; UniProt P14681 KSS1; UniProt P32917 STE5
- Ste12TeSte5P: initial 0; UniProt P13574 STE12; UniProt P32917 STE5
- Ste5: initial 42.3; GO:0005078; UniProt P32917 STE5
- Ste5Ste11: initial 5.6; UniProt P32917 STE5; UniProt P23561 STE11
- Ste5Ste11Gbg: initial 0; UniProt P23561 STE11; UniProt P32917 STE5; UniProt A6ZP55; UniProt P53130 GPG1
- Ste5Ste11GbgFus3: initial 0; UniProt P16892 FUS3; UniProt P53130 GPG1; UniProt A6ZP55; UniProt P23561 STE11; UniProt P32917 STE5
- Ste5Ste11GbgFus3P: initial 0; UniProt P16892 FUS3; UniProt P53130 GPG1; UniProt A6ZP55; UniProt P23561 STE11; UniProt P32917 STE5
- Ste5Ste11GbgKss1: initial 0; UniProt P14681 KSS1; UniProt P53130 GPG1; UniProt A6ZP55; UniProt P23561 STE11; UniProt P32917 STE5
- Ste5Ste11GbgKss1P: initial 0; UniProt P14681 KSS1; UniProt P53130 GPG1; UniProt A6ZP55; UniProt P23561 STE11; UniProt P32917 STE5
- Ste5Ste11GbgP: initial 0; UniProt P53130 GPG1; UniProt A6ZP55; UniProt P23561 STE11; UniProt P32917 STE5
- p: initial 0; fixed
- s: initial 0; fixed

Reactions
1. v1 (non-covalent binding): Ste11 + Ste5 <=> Ste5Ste11
   rate = compartment * k1 * Ste5 * Ste11
   GO:0006461
2. v10 (phosphorylation): Ste5Ste11GbgKss1 <=> Ste5Ste11GbgKss1P
   rate = compartment * k10 * Ste5Ste11GbgKss1
   GO:0016310
3. v11 (phosphorylation): Ste5Ste11GbgKss1P <=> Kss1PP + Ste5Ste11GbgP
   rate = compartment * k11 * Ste5Ste11GbgKss1P
   GO:0043241, GO:0016310
4. v12 (non-covalent binding): Kss1 + Ste5Ste11GbgP <=> Ste5Ste11GbgKss1P
   rate = compartment * k12 * Ste5Ste11GbgP * Kss1
   GO:0006461
5. v13 (phosphorylation): Ste11 <=> Ste11P
   rate = compartment * k13 * Ste11 * beta
   GO:0016310
6. v14 (dephosphorylation): Ste11P <=> Ste11
   rate = compartment * k14 * Ste11P
   GO:0016311
7. v15 (phosphorylation): Kss1 <=> Kss1PP
   modifiers: Ste11Ubi (raises the rate), Ste11P (raises the rate)
   rate = compartment * (k15 * Kss1 * Ste11P + k30 * Kss1 * Ste11Ubi)
   GO:0016310
8. v16 (dephosphorylation): Kss1PP <=> Kss1
   modifier: Fus3PP (raises the rate)
   rate = compartment * (k16 * Kss1PP + k28 * Kss1PP * Fus3PP)
   GO:0016311
9. v17 (dissociation): Ste12Kss1 <=> Ste12 + 2 Kss1
   rate = compartment * k17 * Ste12Kss1
   GO:0043241
10. v18 (non-covalent binding): Ste12 + 2 Kss1 <=> Ste12Kss1
   rate = compartment * k18 * Kss1 * Ste12
   GO:0006461
11. v19 (phosphorylation): Ste12 <=> Ste12P
   modifiers: Kss1PP (raises the rate), Fus3PP (raises the rate)
   rate = compartment * (k19 * Ste12 * Fus3PP + k29 * Ste12 * Kss1PP)
   GO:0016310
12. v2 (non-covalent binding): Gbg + Ste5Ste11 <=> Ste5Ste11Gbg
   rate = compartment * k2 * Ste5Ste11 * Gbg * alpha
   GO:0006461
13. v20 (composite process): s <=> PREP
   modifier: Ste12P (raises the rate)
   rate = compartment * k20 * Ste12P
   GO:0010467
14. v21 (dissociation): Ste12TeSte5Kss1 <=> Ste12TeSte5 + Kss1
   rate = compartment * k21 * Ste12TeSte5Kss1
   GO:0043241
15. v22 (non-covalent binding): Ste12TeSte5 + Kss1 <=> Ste12TeSte5Kss1
   rate = compartment * k22 * Kss1 * Ste12TeSte5
   GO:0006461
16. v23 (phosphorylation): Ste12TeSte5 <=> Ste12TeSte5P
   modifier: Kss1PP (raises the rate)
   rate = compartment * k23 * Ste12TeSte5 * Kss1PP
   GO:0016310
17. v24 (degradation): Ste12TeSte5 <=> p
   modifier: Fus3PP (raises the rate)
   rate = compartment * k24 * Ste12TeSte5 * Fus3PP
18. v25 (composite process): s <=> FREP
   modifier: Ste12TeSte5P (raises the rate)
   rate = compartment * k25 * Ste12TeSte5P
   GO:0010467
19. v26 (dephosphorylation): Fus3PP <=> Fus3
   rate = compartment * k26 * Fus3PP
   GO:0016311
20. v27 (dissociation): Ste5Ste11 <=> Ste11 + Ste5
   rate = compartment * k27 * Ste5Ste11
   GO:0043241
21. v28 (dephosphorylation): Ste12P <=> Ste12
   rate = compartment * k31 * Ste12P
   GO:0016311
22. v29 (degradation): PREP <=> p
   rate = compartment * k32 * PREP
   GO:0030163
23. v3 (non-covalent binding): Fus3 + Ste5Ste11Gbg <=> Ste5Ste11GbgFus3
   rate = compartment * k3 * Ste5Ste11Gbg * Fus3
   GO:0006461
24. v30 (dephosphorylation): Ste12TeSte5P <=> Ste12TeSte5
   rate = compartment * k33 * Ste12TeSte5P
   GO:0016311
25. v31 (degradation): FREP <=> p
   rate = compartment * k34 * FREP
   GO:0030163
26. v4 (phosphorylation): Ste5Ste11GbgFus3 <=> Ste5Ste11GbgFus3P
   rate = compartment * k4 * Ste5Ste11GbgFus3
   GO:0016310
27. v5 (phosphorylation): Ste5Ste11GbgFus3P <=> Ste5Ste11GbgP + Fus3PP
   rate = compartment * k5 * Ste5Ste11GbgFus3P
   GO:0043241, GO:0016310
28. v6 (non-covalent binding): Ste5Ste11GbgP + Fus3 <=> Ste5Ste11GbgFus3P
   rate = compartment * k6 * Fus3 * Ste5Ste11GbgP
   GO:0006461
29. v7 (dissociation): Ste5Ste11GbgP + Ste5 <=> Ste11Ubi + Gbg
   rate = compartment * k7 * Ste5Ste11GbgP
   GO:0043241
30. v8 (degradation): Ste11Ubi <=> p
   rate = compartment * k8 * Ste11Ubi
   GO:0030163
31. v9 (non-covalent binding): Kss1 + Ste5Ste11Gbg <=> Ste5Ste11GbgKss1
   rate = compartment * k9 * Ste5Ste11Gbg * Kss1
   GO:0006461

Rules and equations
- beta = betastim * betaA * {1 - exp((-(time - betat)) / betas) if time >= betat and time <= betae; otherwise {exp((-(time - betae)) / betas) if time > betae; otherwise 0}}
- alpha = alphastim * {alphaA * (1 - exp((-(time - alphat)) / alphas)) if time >= alphat and time <= alphae; otherwise {alphaA * exp((-(time - alphat)) / alphas) if time >= alphae; otherwise 0}}

Parameters
alphaA = 1; alphae = 10; alphas = 2; alphastim = 1; alphat = 0; betaA = 1; betae = 360; betas = 20; betastim = 1; betat = 0; k1 = 0.01; k10 = 1
k11 = 1; k12 = 1; k13 = 1; k14 = 0.1; k15 = 0.1; k16 = 0.1; k17 = 1; k18 = 10; k19 = 1; k2 = 0.01; k20 = 1; k21 = 1
k22 = 1; k23 = 1; k24 = 0.01; k25 = 1; k26 = 0.1; k27 = 1; k28 = 0.01; k29 = 0.01; k3 = 1; k30 = 0.1; k31 = 1; k32 = 1
k33 = 1; k34 = 1; k4 = 1; k5 = 1; k6 = 1; k7 = 10; k8 = 0.1; k9 = 1